Integrin alphaIIbbeta3 signaling
KEGG network element N01979, Homo sapiens
Type: Reference

Definition:
(FG,VWF,THBS,FN1,VTN) -> ITGA2B+ITGB3 -> (Adaptor,FAK,Src)

Steps:
Step 1: (FG,VWF,THBS,FN1,VTN) (((FGA, FGB, FGG), VWF, (THBS1, THBS2, THBS3, THBS4, COMP), FN1, VTN)) activates ITGA2B+ITGB3.
Step 2: ITGA2B+ITGB3 activates (Adaptor,FAK,Src) ((((FLNA, FLNB), (TLN1, TLN2), (ACTN4, ACTN1), PXN, VCL, (FERMT1, FERMT2, FERMT3), (PARVA, PARVB, PARVG), (LIMS1, LIMS2)), PTK2, SRC)).

Genes:
- FGA; fibrinogen alpha chain (GeneID 2243)
- FGB; fibrinogen beta chain (GeneID 2244)
- FGG; fibrinogen gamma chain (GeneID 2266)
- VWF; von Willebrand factor (GeneID 7450)
- THBS1; thrombospondin 1 (GeneID 7057)
- THBS2; thrombospondin 2 (GeneID 7058)
- THBS3; thrombospondin 3 (GeneID 7059)
- THBS4; thrombospondin 4 (GeneID 7060)
- COMP; cartilage oligomeric matrix protein (GeneID 1311)
- FN1; fibronectin 1 (GeneID 2335)
- VTN; vitronectin (GeneID 7448)
- ITGA2B; integrin subunit alpha 2b (GeneID 3674)
- ITGB3; integrin subunit beta 3 (GeneID 3690)
- FLNA; filamin A (GeneID 2316)
- FLNB; filamin B (GeneID 2317)
- TLN1; talin 1 (GeneID 7094)
- TLN2; talin 2 (GeneID 83660)
- ACTN4; actinin alpha 4 (GeneID 81)
- ACTN1; actinin alpha 1 (GeneID 87)
- PXN; paxillin (GeneID 5829)
- VCL; vinculin (GeneID 7414)
- FERMT1; FERM domain containing kindlin 1 (GeneID 55612)
- FERMT2; FERM domain containing kindlin 2 (GeneID 10979)
- FERMT3; FERM domain containing kindlin 3 (GeneID 83706)
- PARVA; parvin alpha (GeneID 55742)
- PARVB; parvin beta (GeneID 29780)
- PARVG; parvin gamma (GeneID 64098)
- LIMS1; LIM zinc finger domain containing 1 (GeneID 3987)
- LIMS2; LIM zinc finger domain containing 2 (GeneID 55679)
- PTK2; protein tyrosine kinase 2 (GeneID 5747)
- SRC; SRC proto-oncogene, non-receptor tyrosine kinase (GeneID 6714)

Network maps:
- Integrin signaling (nt06548)

Pathways:
- Integrin signaling (hsa04518)

References:
- Goodman SL and Picard M. Integrins as therapeutic targets. Trends Pharmacol Sci 33:405-12 (2012) doi:10.1016/j.tips.2012.04.002
- Takada Y et al. The integrins. Genome Biol 8:215 (2007) doi:10.1186/gb-2007-8-5-215
- Pang X et al. Targeting integrin pathways: mechanisms and advances in therapy. Signal Transduct Target Ther 8:1 (2023) doi:10.1038/s41392-022-01259-6
